Organism: Homo sapiens

Ligands in cell-cell communication lists:
HCRT (Hypocretin neuropeptide precursor): listed by NicheNet v1, Qiao 2014; predicted
INS (Insulin): listed by NicheNet v1; predicted

Receptor: HLA-DQA1
Protein name: HLA class II histocompatibility antigen, DQ alpha 1 chain